Regulon: AraC regulon
Species: Escherichia coli K-12 MG1655
Database: RegulonDB 14.5
Description: The "arabinose regulator," AraC, is a transcription factor that regulates transcription of several genes and operons involved in arabinose catabolism and transport. It coregulates with another transcriptional regulator, CRP; both are transcription factors involved in l-arabinose degradation. These regulators bind cooperatively to activate transcription of five operons related to transport, catabolism, and autoregulation of l-arabinose. Transcription of these operons is induced when E. coli is grown in the absence of glucose and when the physiological inducer, l-arabinose, binds to the AraC regulator. In the absence of glucose, cellular cyclic AMP levels are high and cyclic AMP forms a dimeric complex with CRP to coregulate with AraC AraC binds to five target sites in the araBp region. AraC binds to the less-conserved site (-42.5) with less strength; this binding occurs only in the presence of arabinose, and it is absolutely required for expression of araBp AraC binding to the distal site (-123.5) has been shown to down-regulate expression of araBp and araCp. In the absence of arabinose, AraC is unable to activate araBp, but it regulates its own expression by repressing araCp and araBp simultaneously. Arabinose triggers AraC-dependent activation of araBp and relieves AraC-dependent repression of araCp. The araBAD operon is located upstream of araC and in the opposite direction. In the presence of arabinose, this regulator activates transcription by overlapping the -35 box of the core promoters, and the central position of the binding site is located near bp -41.5.
Encoded by: araC
Also called: AraC
Active forms: DNA-binding transcriptional dual regulator AraC
Inactive forms: AraC-D-fucose
Effectors that inactivate it: D-fucose
Effectors bound in the interactions listed: α-L-arabinopyranose
Regulator type: transcription factor
Targets: 19 genes (6 activated, 9 repressed, 4 both)
Site symmetry: inverted-repeat
Sequences: binding site in capitals, flanks in lower case

Regulated transcription units and genes:
- xylAB (promoter xylAp): xylA, xylose isomerase; xylZ, small RNA XylZ; xylB, xylulokinase
    repressor when bound to α-L-arabinopyranose, site taacataattGAGCAACTGAAAGGGAGtgcccaatat at -25.0 from the transcription start; weak evidence (binding of cellular extracts; gene expression analysis). PMID 20023096
    repressor when bound to α-L-arabinopyranose, site attatctcaaTAGCAGTGTGAAATAACataattgagc at -48.0 from the transcription start; strong evidence (a person inferred or reviewed a computer inference of sequence function based on similarity to a consensus sequence.; binding of cellular extracts; gene expression analysis). PMID 20023096
- ydeNM (promoter ydeNp, sigma70): ydeN, putative sulfatase YdeN; ydeM, putative anaerobic sulfatase maturation enzyme YdeM
    repressor when bound to α-L-arabinopyranose; weak evidence (gene expression analysis). PMID 24272778
- ytfQRT-yjfF: ytfQ, galactofuranose ABC transporter periplasmic binding protein; ytfR, galactofuranose ABC transporter putative ATP binding subunit; ytfT, galactofuranose ABC transporter putative membrane subunit YtfT; yjfF, galactofuranose ABC transporter putative membrane subunit YjtF
    repressor, site agacggtataCAGAGCAGGAAAATCCATAaccgtagccg at -181.0 from the first gene; strong evidence (automated inference based on similarity to consensus sequences; site mutation; gene expression analysis). PMID 24272778
- araFGH (promoter araFp3, sigma38): araF, arabinose ABC transporter periplasmic binding protein; araG, arabinose ABC transporter ATP binding subunit; araH, arabinose ABC transporter membrane subunit
    activator when bound to α-L-arabinopyranose, site aggctaatctTATGGATTAATCTGCTGtgcattcgac at -145.0 from the transcription start; strong evidence (automated inference based on similarity to consensus sequences; binding of purified proteins; a person inferred or reviewed a computer inference of sequence function based on similarity to a consensus sequence.). PMID 1447222, 2231717, 9409145, 7768852
    activator when bound to α-L-arabinopyranose, site ccgctaaattTATGCACGTTCTCACTGtaattctgcg at -70.0 from the transcription start; strong evidence (a person inferred or reviewed a computer inference of sequence function based on similarity to a consensus sequence.; binding of purified proteins). PMID 1447222, 2231717, 10715008, 7768852
    activator when bound to α-L-arabinopyranose, site ggctttccctTATGTCTTTTCCCGCTAaatttatgca at -91.0 from the transcription start; confirmed evidence (site mutation; binding of purified proteins). PMID 1447222, 2231717, 9409145
    activator when bound to α-L-arabinopyranose, site ccaaagacaaCAAGGATTTCCAGGCTAatcttatgga at -166.0 from the transcription start; confirmed evidence (site mutation; binding of purified proteins). PMID 1447222, 2231717, 9409145
- araBAD (promoter araBp, sigma70): araB, ribulokinase; araA, L-arabinose isomerase; araD, L-ribulose-5-phosphate 4-epimerase AraD
    activator when bound to α-L-arabinopyranose, site tgctatgccaTAGCATTTTTATCCATAagattagcgg at -64.0 from the transcription start; confirmed evidence (binding of purified proteins; site mutation; a person inferred or reviewed a computer inference of sequence function based on similarity to a consensus sequence.; gene expression analysis). PMID 1848302, 8510144, 8516313, 8980677, 9600836, 9409145, 2643114, 6262769
    activator when bound to α-L-arabinopyranose, site tccataagatTAGCGGATCCTACCTGAcgctttttat at -43.0 from the transcription start; confirmed evidence (binding of purified proteins; site mutation; a person inferred or reviewed a computer inference of sequence function based on similarity to a consensus sequence.; gene expression analysis). PMID 1848302, 8510144, 8516313, 8980677, 9600836, 9409145, 2962192, 3041410
    repressor when bound to α-L-arabinopyranose, site caaaaacgcgTAACAAAAGTGTCTATAatcacggcag at -138.0 from the transcription start; confirmed evidence (binding of cellular extracts; a person inferred or reviewed a computer inference of sequence function based on similarity to a consensus sequence.; site mutation; gene expression analysis). PMID 1560456, 9409145, 6262769
    repressor when bound to α-L-arabinopyranose, site tctataatcaCGGCAGAAAAGTCCACAttgattattt at -117.0 from the transcription start; confirmed evidence (binding of cellular extracts; a person inferred or reviewed a computer inference of sequence function based on similarity to a consensus sequence.; site mutation; gene expression analysis). PMID 1560456, 9409145, 6262769
    repressor, site tgctatgccaTAGCATTTTTATCCATAagattagcgg at -64.0 from the transcription start; confirmed evidence (binding of purified proteins; site mutation; a person inferred or reviewed a computer inference of sequence function based on similarity to a consensus sequence.; gene expression analysis). PMID 1848302, 8510144, 8516313, 8980677, 9600836, 9409145, 2643114, 6262769
    repressor, site attcagagaaGAAACCAATTGTCCATAttgcatcaga at -275.0 from the transcription start; confirmed evidence (binding of cellular extracts; a person inferred or reviewed a computer inference of sequence function based on similarity to a consensus sequence.; binding of purified proteins; site mutation). PMID 1848302, 8980677, 9600836, 3041410, 9409145, 2643114, 6262769
- araC (promoter araCp, sigma70): araC, DNA-binding transcriptional dual regulator AraC
    activator when bound to α-L-arabinopyranose, site ataaaaagcgTCAGGTAGGATCCGCTAatcttatgga at -105.0 from the transcription start; confirmed evidence (binding of purified proteins; site mutation; a person inferred or reviewed a computer inference of sequence function based on similarity to a consensus sequence.; gene expression analysis). PMID 3041410, 8510144, 8980677, 8516313, 9409145, 2962192
    activator when bound to α-L-arabinopyranose, site ccgctaatctTATGGATAAAAATGCTAtggcatagca at -84.0 from the transcription start; confirmed evidence (binding of purified proteins; site mutation; a person inferred or reviewed a computer inference of sequence function based on similarity to a consensus sequence.; gene expression analysis). PMID 8510144, 8980677, 8516313, 9409145, 2643114, 6262769
    repressor, site ccgctaatctTATGGATAAAAATGCTAtggcatagca at -84.0 from the transcription start; confirmed evidence (binding of purified proteins; site mutation; a person inferred or reviewed a computer inference of sequence function based on similarity to a consensus sequence.; gene expression analysis). PMID 8510144, 8980677, 8516313, 9409145, 2643114, 6262769
    repressor when bound to α-L-arabinopyranose, site aaataatcaaTGTGGACTTTTCTGCCGtgattataga at -31.0 from the transcription start; confirmed evidence (binding of cellular extracts; a person inferred or reviewed a computer inference of sequence function based on similarity to a consensus sequence.; site mutation; gene expression analysis). PMID 1560456, 9409145, 6262769
    repressor when bound to α-L-arabinopyranose, site ctgccgtgatTATAGACACTTTTGTTAcgcgtttttg at -10.0 from the transcription start; confirmed evidence (binding of cellular extracts; a person inferred or reviewed a computer inference of sequence function based on similarity to a consensus sequence.; site mutation; gene expression analysis). PMID 1560456, 9409145, 6262769
    repressor, site tctgatgcaaTATGGACAATTGGTTTCttctctgaat at 128.0 from the transcription start; confirmed evidence (binding of cellular extracts; a person inferred or reviewed a computer inference of sequence function based on similarity to a consensus sequence.; binding of purified proteins; site mutation). PMID 3041410, 8980677, 9409145, 9600836, 2643114, 6262769
- araFGH (promoter araFp1, sigma70): araF, arabinose ABC transporter periplasmic binding protein; araG, arabinose ABC transporter ATP binding subunit; araH, arabinose ABC transporter membrane subunit
    activator when bound to α-L-arabinopyranose, site ccaaagacaaCAAGGATTTCCAGGCTAatcttatgga at -166.0 from the transcription start; confirmed evidence (site mutation; binding of purified proteins). PMID 1447222, 2231717, 9409145
    activator when bound to α-L-arabinopyranose, site ggctttccctTATGTCTTTTCCCGCTAaatttatgca at -91.0 from the transcription start; confirmed evidence (site mutation; binding of purified proteins). PMID 1447222, 2231717, 9409145
    activator when bound to α-L-arabinopyranose, site ccgctaaattTATGCACGTTCTCACTGtaattctgcg at -70.0 from the transcription start; strong evidence (a person inferred or reviewed a computer inference of sequence function based on similarity to a consensus sequence.; binding of purified proteins). PMID 1447222, 2231717, 10715008, 7768852
    activator when bound to α-L-arabinopyranose, site aggctaatctTATGGATTAATCTGCTGtgcattcgac at -145.0 from the transcription start; strong evidence (automated inference based on similarity to consensus sequences; binding of purified proteins; a person inferred or reviewed a computer inference of sequence function based on similarity to a consensus sequence.). PMID 1447222, 2231717, 9409145, 7768852
- araJ (promoter araJp, sigma70): araJ, putative transport protein AraJ
    activator when bound to α-L-arabinopyranose, site tgaatacagaGGGGCGAATTATCTCTTggccttgctg at -43.0 from the transcription start; strong evidence (automated inference based on similarity to consensus sequences; binding of purified proteins). PMID 2231717, 1744033, 9409145
    activator when bound to α-L-arabinopyranose, site aataactattCAGCAGGATAATGAATAcagaggggcg at -64.0 from the transcription start; strong evidence (a person inferred or reviewed a computer inference of sequence function based on similarity to a consensus sequence.; binding of purified proteins). PMID 2231717, 1744033, 9409145
- araE-ygeA (promoter araEp, sigma70): araE, arabinose:H+ symporter; ygeA, amino acid racemase YgeA
    activator when bound to α-L-arabinopyranose, site cgacatgtcgCAGCAATTTAATCCATAtttatgctgt at -65.0 from the transcription start; strong evidence (a person inferred or reviewed a computer inference of sequence function based on similarity to a consensus sequence.; binding of purified proteins). PMID 6319708, 9409145
    activator when bound to α-L-arabinopyranose, site tccatatttaTGCTGTTTCCGACCTGAcacctgcgtg at -44.0 from the transcription start; strong evidence (a person inferred or reviewed a computer inference of sequence function based on similarity to a consensus sequence.; binding of purified proteins). PMID 6319708, 9409145
